Caption: Proposed mechanism of azo dye degradation by Enterococcus hirae Alf123: cellular responses and metabolic pathways. Illustrated by Rosa Baldiris
Paper: Decolorization of methyl orange and aniline red dyes by Enterococcus hirae isolated from beach sand. Ganiveth Manjarrez-Paba, et al. Sci Rep. 2025;15(NA). PMC12480510, F8
Pathway figure: Azo dye degradation by Enterococcus hirae Alf123: cellular responses and metabolic pathways
